THBD (Homo sapiens): relations recorded in Comparative Toxicogenomics Database
Pathway Commons computed the links between genes from records about chemicals. Many just mean that two genes share a chemical or a treatment in the cited papers.

THBD has its expression controlled by KLF2 [PMID 19815564]; MAP2K5 [PMID 19815564]; NOG [PMID 27188386]; TGFB1 [PMID 30165855].
THBD is affected by 1,1,1-Trichloro-2-(o-chlorophenyl)-2-(p-chlorophenyl)ethane [PMID 18204070]; 1-nitropyrene [PMID 19041380]; 17alpha-ethynylestradiol [PMID 8950781]; 17beta-estradiol [PMID 17404688, 19484750, 19619570, 20660070, 30165855, 31614463 and 1 more]; 2,2',5,5'-tetrachlorobiphenyl [PMID 36804509]; 2,3,7,8-tetrachlorodibenzodioxine [PMID 11007951, 12377990, 15667827, 19619570, 19933214, 20702594 and 3 more]; 2-(2-amino-3-methoxyphenyl)chromen-4-one [PMID 15020266]; 5-aza-2'-deoxycytidine [PMID 16367923]; Aflatoxin B2 alpha [PMID 30157460]; Arsenic [PMID 32525701]; Arsenic Trioxide [PMID 10803529, 25873331, 26705709]; Glucose [PMID 31655124]; LY294002 [PMID 15020266]; Lactic Acid [PMID 30851411]; N(alpha)-methyl-L-tryptophan [PMID 31054353]; N-Nitrosopyrrolidine [PMID 32234424]; Phosphorus [PMID 17715259]; Resveratrol [PMID 19815564]; Selenium [PMID 19244175]; Tungsten carbide [PMID 18078969]; Vitamin E [PMID 19244175]; aflatoxin B1 [PMID 19770486, 22100608, 27153756]; all-trans-retinoic acid [PMID 10803529, 16054129, 16249480, 17493354, 23830798]; aripiprazole [PMID 31476115]; arsenite(3-) [PMID 11864708, 23974009].
THBD is affected by benzo[a]pyrene [PMID 19770486, 20064835, 20713471, 22228805, 27901495, 32234424 and 1 more]; bisphenol A [PMID 29718440, 30248606, 30816183, 30951980, 31715268, 32145629 and 4 more]; butan-1-ol [PMID 29432896]; calcitriol [PMID 26485663]; cisplatin [PMID 27392435]; cobalt atom [PMID 18078969]; cobalt dichloride [PMID 19376846]; crotonaldehyde [PMID 20471460]; cycloheximide [PMID 11007951]; dexamethasone [PMID 25047013]; dimethylarsinic acid [PMID 23192986]; dimethylarsinous acid [PMID 23487506]; dioxygen [PMID 26516004]; dorsomorphin [PMID 27188386]; doxorubicin [PMID 17172434, 29803840, 30031762]; ethylparaben [PMID 37690743]; formaldehyde [PMID 20655997, 28937961]; gestodene [PMID 8950781]; indometacin [PMID 16984733]; isobutanol [PMID 29432896]; methotrexate [PMID 24449571]; methylarsonic acid [PMID 23192986]; methylarsonous acid [PMID 23487506]; methylisothiazolinone [PMID 31629900]; mevalonic acid [PMID 20493886].
THBD is affected by nickel atom [PMID 24768652, 25583101]; ozone [PMID 20980218, 31476115]; paracetamol [PMID 12654133]; paricalcitol [PMID 17715259]; phenobarbital [PMID 19159669]; phenylmercury acetate [PMID 26272509, 27188386]; potassium chromate [PMID 22714537]; progesterone [PMID 17404688, 18070364, 20660070, 20864642]; propanal [PMID 26079696]; silicon dioxide [PMID 25351596, 25895662]; silver molecular entity [PMID 29703973]; simvastatin [PMID 14630613, 16375908, 20493886, 20737288]; sodium arsenite [PMID 23192986, 25873331]; tamibarotene [PMID 15020266]; tert-butyl hydroperoxide [PMID 15336504]; triclosan [PMID 30510588]; tungsten molecular entity [PMID 28666766]; valproic acid [PMID 29154799].